Organism: Homo sapiens

Regulation collected from pathway and interaction resources:
1. AKT1 (RAC-alpha serine/threonine-protein kinase) activates [this gene product] [PhosphoSite, SIGNOR; PMID 27292631]
2. Signalling regulators without a cited paper, each acts on [this gene product]: BRD2 [PhosphoPoint]
3. EPAS1 (Endothelial PAS domain-containing protein 1) induces transcription of [this gene product] [SIGNOR; PMID 32938217]
4. HIF1A (Hypoxia-inducible factor 1-alpha) induces transcription of [this gene product] [SIGNOR; PMID 32938217]
5. hsa-miR-495-3p targets the mRNA of [this gene product] [miRTarBase; PMID 33087165]
6. Phosphorylation at Ser225 by AKT1 [PhosphoSite, SIGNOR; PMID 27292631]
7. Phosphorylation at Thr285 by AKT1 [PhosphoSite, SIGNOR; PMID 27292631]
8. Phosphorylation at Ser287 by AKT1 [PhosphoSite, SIGNOR; PMID 27292631]
9. Phosphorylation at Thr1225 by AKT1 [PhosphoSite, SIGNOR; PMID 27292631]
10. Phosphorylation at Ser1255 by AKT1 [PhosphoSite, SIGNOR; PMID 27292631]
11. Binding partners, no direction known: LMO2 [HPRD, Lit-BM-17; PMID 9129143]; MYC [SPIKE; PMID 17311883]; RARA [HPRD, SPIKE; PMID 11358960, 16713569]; RB1 [DIP, ELM, HINT, HPRD, LMPID, Lit-BM-17; PMID 22615382, 8414517, 1857421, 35716663, 15949438, 7935440, 11358960]; RBL1 [ELM, HPRD; PMID 1857421, 35716663, 7935440]; TBP [HPRD, SPIKE; PMID 7935440, 16713569]

Intercellular roles and location: intracellular, receptor
SIGNOR pathways: Acute Myeloid Leukemia

Target: KDM5A
Identifier: P29375
Protein name: Lysine-specific demethylase 5A